Organism: Oceanobacillus iheyensis (strain DSM 14371 / CIP 107618 / JCM 11309 / KCTC 3954 / HTE831)

Member: Coproheme decarboxylase, gene chdC (OB3023), UniProt Q8EM37, EC 1.3.98.5
  Fe-coproporphyrin III + 2 H2O2 + 2 H(+) => heme b + 2 CO2 + 4 H2O [RHEA:56516]
  Fe-coproporphyrin III + H2O2 + H(+) => harderoheme III + CO2 + 2 H2O [RHEA:57940]
  harderoheme III + H2O2 + H(+) => heme b + CO2 + 2 H2O [RHEA:57944]
  Cofactors: Fe-coproporphyrin III
  Function: Involved in coproporphyrin-dependent heme b biosynthesis. Catalyzes the decarboxylation of Fe-coproporphyrin III (coproheme) to heme b (protoheme IX), the last step of the pathway. The reaction occurs in a stepwise manner with a three-propionate intermediate.
  Evidence for the pathway: by sequence model
Member: Coproporphyrin III ferrochelatase, gene cpfC (OB1168), UniProt Q8ERX9, EC 4.99.1.9
  coproporphyrin III + Fe(2+) => Fe-coproporphyrin III + 2 H(+) [RHEA:49572]
  Location: Cytoplasm
  Evidence for the pathway: by sequence model

Pathway: protoheme biosynthesis (porphyrin-containing compound metabolism) in Oceanobacillus iheyensis (strain DSM 14371 / CIP 107618 / JCM 11309 / KCTC 3954 / HTE831).
